This diagram illustrates the core biological mechanisms by which ZDHHC2 and N-Acetylaspartylglutamate (NAAG) contribute to esophageal cancer progression
The palmitoylation enzyme ZDHHC2 promotes esophageal cancer progression via N-acetylaspartylglutamate. Simin Peng, et al. Discov Oncol. 2026 Dec;17(NA). PMC13139555, F5

This diagram illustrates the core biological mechanisms by which ZDHHC2 and N-Acetylaspartylglutamate (NAAG) contribute to esophageal cancer progression. It is divided into two key pathways: Metabolic Reprogramming (Left): NAAG influences glutamate metabolism, which supports energy production in esophageal cancer cells. This energy is essential for tumor cell growth and helps sustain the metabolic demands of the growing tumor. Immune Evasion (Right): NAAG modulates the immune environment by interacting with immune cells. It activates the NR2B–NMDAR–p38–NOTCH1 signaling pathway, promoting the expansion of PMN-MDSCs (polymorphonuclear myeloid-derived suppressor cells), which suppress T-cell function and contribute to immune suppression, enabling the tumor to evade immune detection. Together, these processes drive the progression of esophageal cancer by enhancing metabolic support for tumor growth and facilitating immune evasion

Automatic matches of the figure's words to Homo sapiens gene names (unchecked): ZDHHC2, ELAVL1, GRIN2B, GRIN1, GRIN2A, GRIN2C, GRIN2D, GRIN3A, GRIN3B, NOTCH1, CRK, MAPK14, MAPK1, AIMP2, GRAP2, AHSA1, POLDIP2, MAPK11, MAPK12, MAPK13
